Lipid IV(A) biosynthesis in Cronobacter sakazakii (strain ATCC BAA-894) (Enterobacter sakazakii)

Class: Glycolipid biosynthesis

Sub-pathway: lipid IV(A) from (3R)-3-hydroxytetradecanoyl-[acyl-carrier-protein] and UDP-N-acetyl-alpha-D-glucosamine
Step 1 of 6: Acyl-[acyl-carrier-protein]--UDP-N-acetylglucosamine O-acyltransferase, gene lpxA (ESA_03160), UniProt A7MI18, EC 2.3.1.129
  a (3R)-hydroxyacyl-[ACP] + UDP-N-acetyl-alpha-D-glucosamine = a UDP-3-O-[(3R)-3-hydroxyacyl]-N-acetyl-alpha-D-glucosamine + holo-[ACP] [RHEA:67812]
  Location: Cytoplasm
  Evidence for the pathway: by sequence model
Step 2 of 6: UDP-3-O-acyl-N-acetylglucosamine deacetylase, gene lpxC (ESA_03242), UniProt A7MQ65, EC 3.5.1.108
  a UDP-3-O-[(3R)-3-hydroxyacyl]-N-acetyl-alpha-D-glucosamine + H2O = a UDP-3-O-[(3R)-3-hydroxyacyl]-alpha-D-glucosamine + acetate [RHEA:67816]
  Cofactors: Zn(2+)
  Evidence for the pathway: by sequence model
Step 4 of 6: UDP-2,3-diacylglucosamine hydrolase, gene lpxH (ESA_02762), UniProt A7MJY7, EC 3.6.1.54
  UDP-2-N,3-O-bis[(3R)-3-hydroxytetradecanoyl]-alpha-D-glucosamine + H2O = 2-N,3-O-bis[(3R)-3-hydroxytetradecanoyl]-alpha-D-glucosaminyl 1-phosphate + UMP + 2 H(+) [RHEA:25213]
  Cofactors: Mn(2+)
  Location: Cell inner membrane; Peripheral membrane protein; Cytoplasmic side
  Function: Hydrolyzes the pyrophosphate bond of UDP-2,3-diacylglucosamine to yield 2,3-diacylglucosamine 1-phosphate (lipid X) and UMP by catalyzing the attack of water at the alpha-P atom. Involved in the biosynthesis of lipid A, a phosphorylated glycolipid that anchors the lipopolysaccharide to the outer membrane of the cell.
  Evidence for the pathway: by sequence model
Step 6 of 6: Tetraacyldisaccharide 4'-kinase, gene lpxK (ESA_02429), UniProt A7MET8, EC 2.7.1.130
  a lipid A disaccharide + ATP = a lipid IVA + ADP + H(+) [RHEA:67840]
  Function: Transfers the gamma-phosphate of ATP to the 4'-position of a tetraacyldisaccharide 1-phosphate intermediate (termed DS-1-P) to form tetraacyldisaccharide 1,4'-bis-phosphate (lipid IVA).
  Evidence for the pathway: by sequence model
